Olfr1431 (MGI:MGI:3031265)
Organism: Mus musculus
Type: Gene Ontology causal activity model

Annotated activities:
- Or5an9 acts causally upstream of or within G protein-coupled receptor signaling pathway [sequence alignment: PMID 14611657]
- Or5an9 acts causally upstream of or within sensory perception of smell [sequence alignment: PMID 14611657]
- Or5an9 has olfactory receptor activity [sequence alignment: PMID 14611657]
Other statements:
- Or5an9 (located in membrane) [sequence alignment: PMID 14611657]